SBML model, repository nanni25/Parameter-Estimation-in-Dynamical-Systems: Fructose metabolism

Organism: Homo sapiens
Publication: PMID 23493538, PMID 25639270, PMID 14401391, PMID 13093749, PMID 26199742, PMID 8213607, PMID 18220710, PMID 23493540, PMID 5823111, PMID 24666553
Annotated as: Reactome R-HSA-5652084, GO:0006000

Fructose is found in fruits, is one of the components of the disaccharide sucrose, and is a widely used sweetener in processed foods. Dietary fructose is catabolized in the liver via fructose 1-phosphate to yield dihydroxyacetone phosphate and glyceraldehyde 3-phosphate, which then are converted to pyruvate via steps of canonical glycolysis (Hers and Kusaka 1953; Sillero et al. 1969). Excessive dietary intake of fructose and its metabolism have been associated with major disease risks in humans, although this issue remains controversial (Kolderup and Svihus 2015; DiNicolantonio et al. 2015; Bray 2013; Mayes 1993; Rippe and Angelopoulos 2013; van Buul et al. 2013). Fructose can also be synthesized from glucose via the polyol pathway (Hers 1960; Oates 2008). This synthetic process provides the fructose found in seminal fluid and, in other tissues, can contribute to pathologies of diabetes.

Compartments: cytosol GO:0005829

Species
- beta-D-Fru 1-P [cytosol]: symbol species_9832976; Reactome R-ALL-9832976. Derived from a Reactome SimpleEntity. This is a small compound
- keto-D-Fru [cytosol]: symbol species_9832975; Reactome R-ALL-9832975. Derived from a Reactome SimpleEntity. This is a small compound
- NAD+ [cytosol]: symbol species_29360; Reactome R-ALL-29360. Derived from a Reactome SimpleEntity. This is a small compound
- 3PDGA [cytosol]: symbol species_6799493; Reactome R-ALL-6799493. Derived from a Reactome SimpleEntity. This is a small compound
- DGA [cytosol]: symbol species_6799497; Reactome R-ALL-6799497. Derived from a Reactome SimpleEntity. This is a small compound
- Glc [cytosol]: symbol species_70113; Reactome R-ALL-70113. Derived from a Reactome SimpleEntity. This is a small compound
- beta-D-Fru [cytosol]: symbol species_9832977; Reactome R-ALL-9832977. Derived from a Reactome SimpleEntity. This is a small compound
- ATP [cytosol]: symbol species_113592; Reactome R-ALL-113592. Derived from a Reactome SimpleEntity. This is a small compound
- ALDOB tetramer [cytosol]: symbol species_70340; Reactome R-HSA-70340; UniProt P05062 ALDOB; Reactome R-MMU-70340; Reactome R-RNO-70340; Reactome R-CFA-70340; Reactome R-BTA-70340; Reactome R-SSC-70340; Reactome R-DRE-70340. Derived from a Reactome Complex. Here is Reactomes nested structure for this complex: (4xP05062). Reactome uses a nested structure for complexes, which cannot be fully represented in SBML Level 3 Version 1 core
- TKFC:2Mg2+ dimer [cytosol]: symbol species_5652070; Reactome R-HSA-5652070; UniProt Q3LXA3 TKFC; Reactome R-MMU-5652070; Reactome R-RNO-5652070; Reactome R-CFA-5652070; Reactome R-BTA-5652070; Reactome R-SSC-5652070; Reactome R-DRE-5652070. Derived from a Reactome Complex. Here is Reactomes nested structure for this complex: (4x18420, 2xQ3LXA3). Reactome uses a nested structure for complexes, which cannot be fully represented in SBML Level 3 Version 1 core
- H2O [cytosol]: symbol species_29356; Reactome R-ALL-29356. Derived from a Reactome SimpleEntity. This is a small compound
- NADH [cytosol]: symbol species_73473; Reactome R-ALL-73473. Derived from a Reactome SimpleEntity. This is a small compound
- K+ [cytosol]: symbol species_29804; Reactome R-ALL-29804. Derived from a Reactome SimpleEntity. This is a small compound
- H+ [cytosol]: symbol species_70106; Reactome R-ALL-70106. Derived from a Reactome SimpleEntity. This is a small compound
- ALDH1A1 tetramer [cytosol]: symbol species_71689; Reactome R-HSA-71689; UniProt P00352 ALDH1A1; Reactome R-MMU-71689; Reactome R-RNO-71689; Reactome R-CFA-71689; Reactome R-BTA-71689; Reactome R-SSC-71689; Reactome R-XTR-71689. Derived from a Reactome Complex. Here is Reactomes nested structure for this complex: (4xP00352). Reactome uses a nested structure for complexes, which cannot be fully represented in SBML Level 3 Version 1 core
- GA3P [cytosol]: symbol species_29578; Reactome R-ALL-29578. Derived from a Reactome SimpleEntity. This is a small compound
- AKR1B1 [cytosol]: symbol species_196063; UniProt P15121 AKR1B1; Reactome R-HSA-196063; Reactome R-MMU-196063; Reactome R-RNO-196063; Reactome R-CFA-196063; Reactome R-BTA-196063; Reactome R-SSC-196063; Reactome R-DRE-196063. Derived from a Reactome EntityWithAccessionedSequence. This is a protein
- SORD tetramer [cytosol]: symbol species_5652211; Reactome R-HSA-5652211; UniProt Q00796 SORD; Reactome R-MMU-5652211; Reactome R-RNO-5652211; Reactome R-CFA-5652211; Reactome R-BTA-5652211; Reactome R-SSC-5652211; Reactome R-DRE-5652211. Derived from a Reactome Complex. Here is Reactomes nested structure for this complex: (4x29105, 4xQ00796). Reactome uses a nested structure for complexes, which cannot be fully represented in SBML Level 3 Version 1 core
- ADP [cytosol]: symbol species_29370; Reactome R-ALL-29370. Derived from a Reactome SimpleEntity. This is a small compound
- GA [cytosol]: symbol species_30393; Reactome R-ALL-30393. Derived from a Reactome SimpleEntity. This is a small compound
- NADP+ [cytosol]: symbol species_29366; Reactome R-ALL-29366. Derived from a Reactome SimpleEntity. This is a small compound
- KHK dimer [cytosol]: symbol species_3006523; Reactome R-HSA-3006523; UniProt P50053 KHK; Reactome R-MMU-3006523; Reactome R-RNO-3006523; Reactome R-DME-3006523; Reactome R-DDI-3006523. Derived from a Reactome Complex. Here is Reactomes nested structure for this complex: (2xP50053). Reactome uses a nested structure for complexes, which cannot be fully represented in SBML Level 3 Version 1 core
- DHAP [cytosol]: symbol species_75970; Reactome R-ALL-75970. Derived from a Reactome SimpleEntity. This is a small compound
- NADPH [cytosol]: symbol species_29364; Reactome R-ALL-29364. Derived from a Reactome SimpleEntity. This is a small compound
- GLYCTK [cytosol]: symbol species_6799244; UniProt Q8IVS8 GLYCTK; Reactome R-HSA-6799244; Reactome R-MMU-6799244; Reactome R-RNO-6799244; Reactome R-CFA-6799244; Reactome R-BTA-6799244; Reactome R-SSC-6799244; Reactome R-DRE-6799244. Derived from a Reactome EntityWithAccessionedSequence. This is a protein
- D-sorbitol [cytosol]: symbol species_5652213; Reactome R-ALL-5652213. Derived from a Reactome SimpleEntity. This is a small compound

Reactions
1. AKR1B1 reduces Glc to D-sorbitol: Glc [cytosol] + NADPH [cytosol] + H+ [cytosol] => D-sorbitol [cytosol] + NADP+ [cytosol]
   catalyst: AKR1B1 [cytosol]
   rate = lambda_reaction_5652172 * species_196063^10 / (0.5^10 + species_196063^10) * species_70113 * species_29364 * species_70106
   Reactome R-HSA-5652172, GO:0004032, EC 1.1.1.21, PMID 1420136, PMID 14401390, PMID 8281941, PMID 2112546, PMID 18220710, PMID 15272156
   Cytosolic AKR1B1 (aldose reductase) catalyzes the reaction of glucose (Glc) and NADPH + H+ to form D-sorbitol and NADP+. This reaction was first described by Hers (1960) in sheep seminal vesicles; the human enzyme was identified by Nishimura et al. (1990) and is a potential target for treatment of diabetic neuropathy (Oates, 2008). The active enzyme is a monomer (Ruiz et al. 2004) whose amino-terminal methionine residue has been removed (Jacquinod et al. 1993). Under physiological conditions, formation of D-sorbitol is strongly favored (Grimshaw 1992).
2. SORD oxidizes D-sorbitol to Fru: NAD+ [cytosol] + D-sorbitol [cytosol] => NADH [cytosol] + keto-D-Fru [cytosol] + H+ [cytosol]
   catalyst: SORD tetramer [cytosol]
   rate = lambda_reaction_5652195 * species_5652211^10 / (0.5^10 + species_5652211^10) * species_29360 * species_5652213
   Reactome R-HSA-5652195, GO:0003939, EC 1.1.1.14, PMID 14401391, PMID 2691249, PMID 6870831, PMID 12962626
   Cytosolic SORD (sorbitol dehydrogenase) catalyzes the reaction of D-sorbitol and NAD+ to form fructose (Fru) and NADH + H+. This reaction was first described by Hers (1960) in sheep seminal vesicles; the human enzyme was identified by O'Brien et al. (1983). The active enzyme is a tetramer with four associated Zn2+ ions (Pauly et al. 2003) whose amino-terminal methionine residue has been removed (Karlsson et al. 1989).
3. KHK dimer phosphorylates Fru to Fru 1-P: beta-D-Fru [cytosol] + ATP [cytosol] => beta-D-Fru 1-P [cytosol] + H+ [cytosol] + ADP [cytosol]
   catalyst: KHK dimer [cytosol]
   stimulator: K+ [cytosol]
   inhibitor: ADP [cytosol]
   rate = lambda_reaction_70333 * species_3006523^10 / (0.5^10 + species_3006523^10) * species_29804^10 / (0.5^10 + species_29804^10) * 0.5^10 / (0.5^10 + species_29370^10) * species_9832977 * species_113592
   Reactome R-HSA-70333, GO:0004454, EC 2.7.1.3, PMID 12941785, PMID 7833921, PMID 20841500, PMID 16266770, PMID 22371574, PMID 19237742
   Cytosolic ketohexokinase (KHK, also known as fructokinase) catalyzes the reaction of D-fructose (Fru) and ATP to form D-fructose 1-phosphate (Fru 1-P) and ADP. Two isoforms of the enzyme, A and C, are encoded by alternatively spliced forms of the gene; both form catalytically active dimers. The C isoform is predominant in liver and kidney tissues, has high affinity for fructose, and is probably responsible for the bulk of fructose phosphorylation in vivo (Asipu et al. 2003; Trinh et al. 2009). The A isoform is found in lower levels in many other tissues and may serve a role in fructose metabolism outside of liver and kidney (Funari et al. 2005). The physiological role of KHK has been established from metabolic and DNA sequencing studies of patients with essential fructosuria (Bonthron et a
4. ALDH1A1 oxidises GA to DGA: H2O [cytosol] + NAD+ [cytosol] + GA [cytosol] => NADH [cytosol] + 2 H+ [cytosol] + DGA [cytosol]
   catalyst: ALDH1A1 tetramer [cytosol]
   rate = lambda_reaction_6813749 * species_71689^10 / (0.5^10 + species_71689^10) * species_29356 * species_29360 * species_30393
   Reactome R-HSA-6813749, GO:0004029, EC 1.2.1.3, PMID 23444097
   Retinal dehydrogenase 1 (ALDH1A1 tetramer) is a cytosolic aldehyde dehydrogenase that can oxidise glyceraldehyde (GA) to D-glycerate (DGA) (Yoval-Sanchez et al. 2013). DGA is a metabolite in a minor pathway of fructose catabolism and serine catabolism.
5. ALDOB tetramer cleaves Fru-1-P to GA and DHAP: beta-D-Fru 1-P [cytosol] => DHAP [cytosol] + GA [cytosol]
   catalyst: ALDOB tetramer [cytosol]
   rate = lambda_reaction_70342 * species_70340^10 / (0.5^10 + species_70340^10) * species_9832976
   Reactome R-HSA-70342, GO:0061609, PMID 9610797, PMID 11679716, PMID 13093749, PMID 5777313, PMID 5353106, PMID 805723
   Cytosolic aldolase B (ALDOB) catalyzes the reaction of D-fructose 1-phosphate (Fru 1-P) to form dihydroxyacetone phosphate (DHAP) and D-glyceraldehyde (GA) (Hers and Kusaka 1953; Schapira 1975). The active form of the enzyme is a tetramer (Dalby et al. 2001). Deficiencies in the enzyme are associated with hereditary fructose intolerance in vivo (e.g., Tolan 1995; Ali et al. 1998).ALDOB is the same aldolase isoform that catalyzes the reversible cleavage of fructose-1,6-bisphosphate in glycolysis. This isoform, found in liver, kidney, and intestine, is approximately equally active with fructose 1 phosphate and fructose 1,6 bisphosphate as substrates at saturating concentrations, while the muscle and brain isoforms (ALDOA and ALDOC, respectively), have little activity with fructose-1-phosphat
6. GLYCTK phosphorylates DGA to 3PDGA: ATP [cytosol] + DGA [cytosol] => H+ [cytosol] + 3PDGA [cytosol] + ADP [cytosol]
   catalyst: GLYCTK [cytosol]
   rate = lambda_reaction_6799495 * species_6799244^10 / (0.5^10 + species_6799244^10) * species_113592 * species_6799497
   Reactome R-HSA-6799495, GO:0008887, EC 2.7.1.31, PMID 16753811, PMID 2537226, PMID 20949620
   D-glyceric acid (DGA) is an intermediate of serine catabolism and of a minor pathway of fructose metabolism. The only known fate of DGA is phosphorylation to 3-phospho-D-glyceric acid (3PDGA) by cytosolic glycerate kinase (GLYCTK) (Yu et al. 2006). Defects in GLYCTK can cause D-glyceric aciduria (D-GA; MIM:220120), a rare inborn error of serine and fructose metabolism where DGA is excreted in large amounts in the urine. A variable phenotype is observed, ranging from severe mental retardation and death to milder speech delays and normal development (Van Schaftingen 1989, Sass et al. 2010).
7. DAK dimer phosphorylates D-glyceraldehyde to form D-glyceraldehyde 3-phosphate: ATP [cytosol] + GA [cytosol] => GA3P [cytosol] + ADP [cytosol]
   catalyst: TKFC:2Mg2+ dimer [cytosol]
   rate = lambda_reaction_70349 * species_5652070^10 / (0.5^10 + species_5652070^10) * species_113592 * species_30393
   Reactome R-HSA-70349, GO:0050354, EC 2.7.1.28, PMID 4688871, PMID 16289032, PMID 13093749, PMID 22098443, PMID 24569995, PMID 24289155
   Cytosolic dihydroxyacetone kinase (DAK) catalyzes the reaction of ATP and D-glyceraldehyde (GA) to form ADP and D-glyceraldehyde 3-phosphate (GA3P). This reaction was originally characterized in studies of guinea pig liver and human erythrocytes (Hers and Kusaka 1953; Beutler and Guinto 1973). The human enzyme has been cloned and studied (Cabezas et al. 2005; Rodrigues et al. 2014). DAK/TKFC also catalyzes the phosphorylation of dihydroxyacetone (DHA) to dihydroxyacetone phosphate (DHAP), not a necessary step in fructose catabolism, but possibly functional on exogenous DHA. Triokinase activities on GA and DHA require homodimeric enzyme formed by two-domain subunits, where triose binds to one subunit and ATP to the other, each in a different domain.DAK/TKFC is a bifunctional enzyme which, b
8. source_29360: (nothing) => NAD+ [cytosol]
   rate = K_in_29360
9. source_70113: (nothing) => Glc [cytosol]
   rate = K_in_70113
10. source_9832977: (nothing) => beta-D-Fru [cytosol]
   rate = K_in_9832977
11. source_113592: (nothing) => ATP [cytosol]
   rate = K_in_113592
12. source_70340: (nothing) => ALDOB tetramer [cytosol]
   rate = K_in_70340
13. source_5652070: (nothing) => TKFC:2Mg2+ dimer [cytosol]
   rate = K_in_5652070
14. source_29356: (nothing) => H2O [cytosol]
   rate = K_in_29356
15. source_29804: (nothing) => K+ [cytosol]
   rate = K_in_29804
16. source_71689: (nothing) => ALDH1A1 tetramer [cytosol]
   rate = K_in_71689
17. source_196063: (nothing) => AKR1B1 [cytosol]
   rate = K_in_196063
18. source_5652211: (nothing) => SORD tetramer [cytosol]
   rate = K_in_5652211
19. source_3006523: (nothing) => KHK dimer [cytosol]
   rate = K_in_3006523
20. source_29364: (nothing) => NADPH [cytosol]
   rate = K_in_29364
21. source_6799244: (nothing) => GLYCTK [cytosol]
   rate = K_in_6799244
22. sink_9832975: keto-D-Fru [cytosol] => (nothing)
   rate = K_out_9832975 * species_9832975
23. sink_6799493: 3PDGA [cytosol] => (nothing)
   rate = K_out_6799493 * species_6799493
24. sink_73473: NADH [cytosol] => (nothing)
   rate = K_out_73473 * species_73473
25. sink_29578: GA3P [cytosol] => (nothing)
   rate = K_out_29578 * species_29578
26. sink_29366: NADP+ [cytosol] => (nothing)
   rate = K_out_29366 * species_29366
27. sink_75970: DHAP [cytosol] => (nothing)
   rate = K_out_75970 * species_75970

Rules and equations
- d(y_9832976)/dt = (species_9832976 - y_9832976) / (time + 1e-06)
- d(y2_9832976)/dt = (species_9832976^2 - y2_9832976) / (time + 1e-06)
- d(y_9832975)/dt = (species_9832975 - y_9832975) / (time + 1e-06)
- d(y2_9832975)/dt = (species_9832975^2 - y2_9832975) / (time + 1e-06)
- d(y_29360)/dt = (species_29360 - y_29360) / (time + 1e-06)
- d(y2_29360)/dt = (species_29360^2 - y2_29360) / (time + 1e-06)
- d(y_6799493)/dt = (species_6799493 - y_6799493) / (time + 1e-06)
- d(y2_6799493)/dt = (species_6799493^2 - y2_6799493) / (time + 1e-06)
- d(y_6799497)/dt = (species_6799497 - y_6799497) / (time + 1e-06)
- d(y2_6799497)/dt = (species_6799497^2 - y2_6799497) / (time + 1e-06)
- d(y_70113)/dt = (species_70113 - y_70113) / (time + 1e-06)
- d(y2_70113)/dt = (species_70113^2 - y2_70113) / (time + 1e-06)
- d(y_9832977)/dt = (species_9832977 - y_9832977) / (time + 1e-06)
- d(y2_9832977)/dt = (species_9832977^2 - y2_9832977) / (time + 1e-06)
- d(y_113592)/dt = (species_113592 - y_113592) / (time + 1e-06)
- d(y2_113592)/dt = (species_113592^2 - y2_113592) / (time + 1e-06)
- d(y_70340)/dt = (species_70340 - y_70340) / (time + 1e-06)
- d(y2_70340)/dt = (species_70340^2 - y2_70340) / (time + 1e-06)
- d(y_5652070)/dt = (species_5652070 - y_5652070) / (time + 1e-06)
- d(y2_5652070)/dt = (species_5652070^2 - y2_5652070) / (time + 1e-06)
- d(y_29356)/dt = (species_29356 - y_29356) / (time + 1e-06)
- d(y2_29356)/dt = (species_29356^2 - y2_29356) / (time + 1e-06)
- d(y_73473)/dt = (species_73473 - y_73473) / (time + 1e-06)
- d(y2_73473)/dt = (species_73473^2 - y2_73473) / (time + 1e-06)
- d(y_29804)/dt = (species_29804 - y_29804) / (time + 1e-06)
- d(y2_29804)/dt = (species_29804^2 - y2_29804) / (time + 1e-06)
- d(y_70106)/dt = (species_70106 - y_70106) / (time + 1e-06)
- d(y2_70106)/dt = (species_70106^2 - y2_70106) / (time + 1e-06)
- d(y_71689)/dt = (species_71689 - y_71689) / (time + 1e-06)
- d(y2_71689)/dt = (species_71689^2 - y2_71689) / (time + 1e-06)
- d(y_29578)/dt = (species_29578 - y_29578) / (time + 1e-06)
- d(y2_29578)/dt = (species_29578^2 - y2_29578) / (time + 1e-06)
- d(y_196063)/dt = (species_196063 - y_196063) / (time + 1e-06)
- d(y2_196063)/dt = (species_196063^2 - y2_196063) / (time + 1e-06)
- d(y_5652211)/dt = (species_5652211 - y_5652211) / (time + 1e-06)
- d(y2_5652211)/dt = (species_5652211^2 - y2_5652211) / (time + 1e-06)
- d(y_29370)/dt = (species_29370 - y_29370) / (time + 1e-06)
- d(y2_29370)/dt = (species_29370^2 - y2_29370) / (time + 1e-06)
- d(y_30393)/dt = (species_30393 - y_30393) / (time + 1e-06)
- d(y2_30393)/dt = (species_30393^2 - y2_30393) / (time + 1e-06)
- d(y_29366)/dt = (species_29366 - y_29366) / (time + 1e-06)
- d(y2_29366)/dt = (species_29366^2 - y2_29366) / (time + 1e-06)
- d(y_3006523)/dt = (species_3006523 - y_3006523) / (time + 1e-06)
- d(y2_3006523)/dt = (species_3006523^2 - y2_3006523) / (time + 1e-06)
- d(y_75970)/dt = (species_75970 - y_75970) / (time + 1e-06)
- d(y2_75970)/dt = (species_75970^2 - y2_75970) / (time + 1e-06)
- d(y_29364)/dt = (species_29364 - y_29364) / (time + 1e-06)
- d(y2_29364)/dt = (species_29364^2 - y2_29364) / (time + 1e-06)
- d(y_6799244)/dt = (species_6799244 - y_6799244) / (time + 1e-06)
- d(y2_6799244)/dt = (species_6799244^2 - y2_6799244) / (time + 1e-06)
- d(y_5652213)/dt = (species_5652213 - y_5652213) / (time + 1e-06)
- d(y2_5652213)/dt = (species_5652213^2 - y2_5652213) / (time + 1e-06)

Parameters
lambda_reaction_5652172 = 10; lambda_reaction_5652195 = 10; lambda_reaction_70333 = 10; lambda_reaction_6813749 = 10; lambda_reaction_70342 = 10; lambda_reaction_6799495 = 10; lambda_reaction_70349 = 10; K_in_29360 = 10; K_in_70113 = 10; K_in_9832977 = 10; K_in_113592 = 10; K_in_70340 = 10
K_in_5652070 = 10; K_in_29356 = 10; K_in_29804 = 10; K_in_71689 = 10; K_in_196063 = 10; K_in_5652211 = 10; K_in_3006523 = 10; K_in_29364 = 10; K_in_6799244 = 10; K_out_9832975 = 1; K_out_6799493 = 1; K_out_73473 = 1
K_out_29578 = 1; K_out_29366 = 1; K_out_75970 = 1; y_9832976 = 0; y2_9832976 = 0; y_9832975 = 0; y2_9832975 = 0; y_29360 = 0; y2_29360 = 0; y_6799493 = 0; y2_6799493 = 0; y_6799497 = 0
y2_6799497 = 0; y_70113 = 0; y2_70113 = 0; y_9832977 = 0; y2_9832977 = 0; y_113592 = 0; y2_113592 = 0; y_70340 = 0; y2_70340 = 0; y_5652070 = 0; y2_5652070 = 0; y_29356 = 0
y2_29356 = 0; y_73473 = 0; y2_73473 = 0; y_29804 = 0; y2_29804 = 0; y_70106 = 0; y2_70106 = 0; y_71689 = 0; y2_71689 = 0; y_29578 = 0; y2_29578 = 0; y_196063 = 0
y2_196063 = 0; y_5652211 = 0; y2_5652211 = 0; y_29370 = 0; y2_29370 = 0; y_30393 = 0; y2_30393 = 0; y_29366 = 0; y2_29366 = 0; y_3006523 = 0; y2_3006523 = 0; y_75970 = 0
y2_75970 = 0; y_29364 = 0; y2_29364 = 0; y_6799244 = 0; y2_6799244 = 0; y_5652213 = 0; y2_5652213 = 0